FGF22: pathway-derived functional interactions
Reactome functional interaction network. Organism: Homo sapiens.

FGF22 acts on [activation, catalysis] HRAS, KRAS, NRAS.
FGF22 acts on [catalysis, same complex, shared input] RPS27A, UBA52, UBB, UBC.
FGF22 acts on and is acted on by [activation, catalysis, same complex, shared input] FGFR2.
FGF22 acts on and is acted on by [activation, catalysis, same reaction, shared input] FGF2.
FGF22 acts on and is acted on by [activation, catalysis, shared input] FGF1, FGF3.
FGF22 acts on and is acted on by [catalysis, same complex, shared input] FRS2.
FGF22 acts on and is acted on by [catalysis, shared input] FGF10, FGF16, FGF17, FGF18, FGF20, FGF23, FGF4, FGF5, FGF6, FGF7, FGF8, FGF9.
FGF22 is acted on by [activation] GIPC1, IL1RAP, IL1RL1, IL33, IRAK1, IRAK4, MYD88, TGFBR3, TRAF6.
FGF22 is acted on by [catalysis] MAPK1, MAPK3.
FGF22 is functionally linked, without direction, to [same complex, same reaction, shared input] FGFBP1.
FGF22 is functionally linked, without direction, to [same complex, shared input] CBL, FGFR1, FGFRL1, FLRT1, FLRT2, FLRT3, FRS3, GAB1, GRB2, PIK3CA, PIK3R1, PLCG1, PTPN11, SHC1, SOS1.
FGF22 is functionally linked, without direction, to [same complex] PIK3CB, PIK3R2.